Regulon: Rex regulon
Organism: Streptococcus suis 05ZYH33
Source: RegPrecise 3
Regulator type: Transcription factor
Regulation mode: repressor
Size: 6 genes in 5 operons
Method: comparative genomics reconstruction; positions are relative to the first gene's start codon
Biological process: Energy metabolism
Effector: NADH
Regulator family: Rex
Regulator locus tag: SSU05_1069
Regulog: Rex - Streptococcaceae

Regulated operons:
Operon pgk
  Site: TTGTGAAAAAAATATCTT at -87 (score 4.4)
  pgk (SSU05_0157): Phosphoglycerate kinase (EC 2.7.2.3)
Operon rex-guaA
  Site: CTGTTGATTTTTTCACAA at -100 (score 4.5)
  rex (SSU05_1069): Redox-sensitive transcriptional regulator Rex, Rex family
  guaA (SSU05_1070): Glutamine amidotransferase
Operon adhE
  Site: TTGGGGAAAAGTTAACAA at -129 (score 4.5)
  adhE (SSU05_0280): Alcohol dehydrogenase (EC 1.1.1.1), Fe-dependent; Acetaldehyde dehydrogenase (EC 1.2.1.10)
Operon fba
  Site: ATGTGAAAGTTTTCTCAA at -111 (score 4.7)
  fba (SSU05_0336): Fructose-bisphosphate aldolase class II (EC 4.1.2.13)
Operon adhB1
  Site: TTGTGATATTCTTAACAA at -82 (score 5.2)
  adhB1 (SSU05_0279): Alcohol dehydrogenase (EC 1.1.1.1), Zn-dependent
